Pathway figure: Autophagy regulation by the mTOR signaling pathway
Paper: Modulatory Effects of Autophagy on APP Processing as a Potential Treatment Target for Alzheimer’s Disease. Md. Ataur Rahman, et al. Biomedicines. 2021 Jan;9(1):5. PMC7824196, F2
Candidate Homo sapiens genes, from OCR of the figure and alias matching: MTOR, ULK1, TRPM7, SIRT1

Caption: Autophagy regulation by the mTOR signaling pathway. Autophagy can be regulated by both mTOR-dependent as well as mTOR-independent pathways. mTOR phosphorylation can lead to ribosomal P70S6K1 phosphorylation, which is an mTOR substrate protein, thereby preventing autophagy initiation. Autophagy can additionally be stimulated by certain other elements for example starvation, chronic stress, as well as GCs through mTOR inhibition. Furthermore, TRPML1/PPARγ/AMPK/mTOR and PI3K/Akt/mTOR are positive and negative autophagy regulators, respectively, and stimulation as well as prevention of these pathways may trigger autophagy. Also, dihydroceramide is a regulator of mTOR-mediated autophagy induction. However, ROS stimulates autophagy via mTOR-dependent (inhibit Akt) as well as mTOR-independent pathways directly activate autophagy. Besides, inflammatory stimulation of microglia plays a role in autophagy initiation. TRPM7, CaMKKβ, AMPK as well as TyrRS, PARP1, and SIRT1 are the most important positive modulators in mTOR-independent autophagy regulation.
